A drug group

Class:
* Antidiabetic agent
* DG02044  Hypoglycemic agent

Name of this drug group: Combination of metformin and DPP-4 inhibitor
KEGG drug group DG03032

Members:
* D10261  Metformin hydrochloride and sitagliptin phosphate  <US>
* D10743  Vildagliptin and metformin hydrochloride  <JP>
* D10263  Metformin hydrochloride and saxagliptin hydrochloride  <US>
* D10264  Linagliptin and metformin hydrochloride  <US>
* D10253  Alogliptin benzoate and metformin hydrochloride  <JP/US>
* D11109  Anagliptin and Metformin hydrochloride  <JP>
